RPL10P13 (Homo sapiens): relations recorded in Comparative Toxicogenomics Database

RPL10P13 is affected by chloropicrin [PMID 26352163]; temozolomide [PMID 31758290].